A mathematical model

Compartments: default_compartment (size 1e-18); geometry (size 1e-12)

Species
- PKC_slash_PKC_minus_Ca [geometry]: initial 3.72083e-17
- PKC_slash_PKC_minus_DAG_minus_AA_star_ [geometry]: initial 4.91367e-18
- PKC_slash_PKC_minus_Ca_minus_AA_star_ [geometry]: initial 1.75e-16
- PKC_slash_PKC_minus_Ca_minus_memb_star_ [geometry]: initial 1.3896e-17
- PKC_slash_PKC_minus_DAG_minus_memb_star_ [geometry]: initial 9.43517e-21
- PKC_slash_PKC_minus_basal_star_ [geometry]: initial 0.02
- PKC_slash_PKC_minus_AA_star_ [geometry]: initial 1.81333e-17
- PKC_slash_PKC_minus_Ca_minus_DAG [geometry]: initial 8.46317e-23
- PKC_slash_PKC_minus_DAG [geometry]: initial 1.16102e-16
- PKC_slash_PKC_minus_DAG_minus_AA [geometry]: initial 2.51883e-19
- PKC_slash_PKC_minus_cytosolic [geometry]: initial 1
- DAG [geometry]: initial 11; fixed. The conc of this has been a problem. Schaecter and Benowitz use 50 uM, but Shinomura et al have < 5. So I have altered the DAG-dependent rates in the PKC model to this.
- Ca [geometry]: initial 0.08; fixed
- AA [geometry]: initial 5; fixed
- PKC_minus_active [geometry]: initial 2.12217e-16

Reactions
1. PKC_slash_PKC_minus_act_minus_by_minus_Ca: PKC_slash_PKC_minus_cytosolic [geometry] + Ca [geometry] <=> PKC_slash_PKC_minus_Ca [geometry]
   rate = kf * PKC_slash_PKC_minus_cytosolic * Ca - kb * PKC_slash_PKC_minus_Ca
   with kf = 6e-13 litre^2 10^-6 mole^-1 second^-1, kb = 5e-13 litre second^-1
   Need est of rate of assoc of Ca and PKC. Assume it is fast The original parameter-searched kf of 439.4 has been scaled by 1/6e8 to account for change of units to n. Kf now 8.16e-7, kb=.6085 Raised kf to 1e-6 to match Ca curve, kb to .5
2. PKC_slash_PKC_minus_act_minus_by_minus_DAG: DAG [geometry] + PKC_slash_PKC_minus_Ca [geometry] <=> PKC_slash_PKC_minus_Ca_minus_DAG [geometry]
   rate = kf * DAG * PKC_slash_PKC_minus_Ca - kb * PKC_slash_PKC_minus_Ca_minus_DAG
   with kf = 7.9998e-15 litre^2 10^-6 mole^-1 second^-1, kb = 8.6348e-12 litre second^-1
   Need est of rate. Assume it is fast Obtained from param search kf raised 10 X : see Shinomura et al PNAS 88 5149-5153 1991. kf changed from 3.865e-7 to 2.0e-7 in line with closer analysis of Shinomura data. 26 June 1996: Corrected DAG data: reduce kf 15x from 2e-7 1.333e-8
3. PKC_slash_PKC_minus_Ca_minus_to_minus_memb: PKC_slash_PKC_minus_Ca [geometry] <=> PKC_slash_PKC_minus_Ca_minus_memb_star_ [geometry]
   rate = kf * PKC_slash_PKC_minus_Ca - kb * PKC_slash_PKC_minus_Ca_minus_memb_star_
   with kf = 1.2705e-12 litre second^-1, kb = 3.5026e-12 litre second^-1
4. PKC_slash_PKC_minus_DAG_minus_to_minus_memb: PKC_slash_PKC_minus_Ca_minus_DAG [geometry] <=> PKC_slash_PKC_minus_DAG_minus_memb_star_ [geometry]
   rate = kf * PKC_slash_PKC_minus_Ca_minus_DAG - kb * PKC_slash_PKC_minus_DAG_minus_memb_star_
   with kf = 1e-12 litre second^-1, kb = 1e-13 litre second^-1
   Raise kb from .087 to 0.1 to match data from Shinomura et al. Lower kf from 1.155 to 1.0 to match data from Shinomura al.
5. PKC_slash_PKC_minus_act_minus_by_minus_Ca_minus_AA: PKC_slash_PKC_minus_Ca [geometry] + AA [geometry] <=> PKC_slash_PKC_minus_Ca_minus_AA_star_ [geometry]
   rate = kf * PKC_slash_PKC_minus_Ca * AA - kb * PKC_slash_PKC_minus_Ca_minus_AA_star_
   with kf = 1.2e-15 litre^2 10^-6 mole^-1 second^-1, kb = 1e-13 litre second^-1
   Schaechter and Benowitz We have to increase Kf for conc scaling Changed kf to 2e-9 on Sept 19, 94. This gives better match.
6. PKC_slash_PKC_minus_act_minus_by_minus_DAG_minus_AA: PKC_slash_PKC_minus_DAG_minus_AA [geometry] <=> PKC_slash_PKC_minus_DAG_minus_AA_star_ [geometry]
   rate = kf * PKC_slash_PKC_minus_DAG_minus_AA - kb * PKC_slash_PKC_minus_DAG_minus_AA_star_
   with kf = 2e-12 litre second^-1, kb = 2e-13 litre second^-1
   Assume slowish too. Schaechter Benowitz
7. PKC_slash_PKC_minus_basal_minus_act: PKC_slash_PKC_minus_cytosolic [geometry] <=> PKC_slash_PKC_minus_basal_star_ [geometry]
   rate = kf * PKC_slash_PKC_minus_cytosolic - kb * PKC_slash_PKC_minus_basal_star_
   with kf = 1e-12 litre second^-1, kb = 5e-11 litre second^-1
   Initial basal levels were set by kf = 1, kb = 20. In model, though, the basal levels of PKC activity higher.
8. PKC_slash_PKC_minus_act_minus_by_minus_AA: AA [geometry] + PKC_slash_PKC_minus_cytosolic [geometry] <=> PKC_slash_PKC_minus_AA_star_ [geometry]
   rate = kf * AA * PKC_slash_PKC_minus_cytosolic - kb * PKC_slash_PKC_minus_AA_star_
   with kf = 1.2e-16 litre^2 10^-6 mole^-1 second^-1, kb = 1e-13 litre second^-1
   Raise kf from 1.667e-10 to 2e-10 to get better match data.
9. PKC_slash_PKC_minus_n_minus_DAG: PKC_slash_PKC_minus_cytosolic [geometry] + DAG [geometry] <=> PKC_slash_PKC_minus_DAG [geometry]
   rate = kf * PKC_slash_PKC_minus_cytosolic * DAG - kb * PKC_slash_PKC_minus_DAG
   with kf = 6e-16 litre^2 10^-6 mole^-1 second^-1, kb = 1e-13 litre second^-1
   kf raised 10 X based on Shinomura et al PNAS 88 5149-5153 1991 closer analysis of Shinomura et al: kf now 1e-8 (was 1.66e-8). Further tweak. To get sufficient AA synergy, increase kf to 1.5e-8 26 June 1996: Corrected DAG levels: reduce kf by 15x from 1.5e-8 1e-9
10. PKC_slash_PKC_minus_n_minus_DAG_minus_AA: PKC_slash_PKC_minus_DAG [geometry] + AA [geometry] <=> PKC_slash_PKC_minus_DAG_minus_AA [geometry]
   rate = kf * PKC_slash_PKC_minus_DAG * AA - kb * PKC_slash_PKC_minus_DAG_minus_AA
   with kf = 1.8e-14 litre^2 10^-6 mole^-1 second^-1, kb = 2e-12 litre second^-1
   Reduced kf to 0.66X to match Shinomura et al data. Initial: kf = 3.3333e-9 New: 2e-9 Newer: 2e-8 kb was 0.2 2.

Rules and equations
- PKC_minus_active = PKC_slash_PKC_minus_DAG_minus_AA_star_ + PKC_slash_PKC_minus_Ca_minus_memb_star_ + PKC_slash_PKC_minus_Ca_minus_AA_star_ + PKC_slash_PKC_minus_DAG_minus_memb_star_ + PKC_slash_PKC_minus_basal_star_ + PKC_slash_PKC_minus_AA_star_

This is Bhalla2004_PKC_2003 (BioModels MODEL9080388197).

Publication: PMID 15298882